Relations between molecules in a Homo sapiens pathway from NCI Pathway Interaction Database.
These relations were computed from reaction records, so a cited paper may support only one of the underlying steps.

Ca ++ affects CDH1, IQGAP1; CDH2, CTNNA1, CTNND1, JUP [PMID 11809840, 14610057]; CTNNB1 [PMID 11809840, 14610057, 24658506]; HRAS [PMID 1379346, 1549362, 2116237, 2121370, 2833817, 7637786 and 60 more].
GTP affects CDH1, CTNNB1 [PMID 9694656, 10402472, 10473551, 10629228, 11136230, 11532961 and 11 more]; CTNNA1 [PMID 9694656, 10473551, 10629228, 11136230, 11532961, 12427869 and 7 more]; CTNND1 [PMID 9694656, 10473551, 10629228, 11136230, 11532961, 12427869 and 3 more]; IQGAP1 [PMID 9694656, 10473551, 18216334]; MET, RIN2 [PMID 16423831]; NME1 [PMID 12447393]; SRC [PMID 7513258, 10397732, 10675331, 11136732, 11160627, 11230698 and 18 more].
17beta-hydroxy-5alpha-androstan-3-one affects HRAS [PMID 1379346, 7637786, 7684828, 7828890, 9228027, 9582122 and 23 more]; SRC [PMID 7513258, 10397732, 10675331, 11136732, 11257116, 11532961 and 14 more].
testosterone affects HRAS [PMID 1379346, 7637786, 7684828, 7828890, 9228027, 9582122 and 23 more]; SRC [PMID 7513258, 10397732, 10675331, 11136732, 11257116, 11532961 and 13 more].
Each of ABL1, CABLES1, ROBO1, SLIT1 changes the state of CDH2, CTNNA1, CTNND1 [PMID 12360290, 17618275].
ADAM10 changes the state of CDH1 [PMID 2007622, 3611200, 8058792, 8608588, 11076937, 11112695 and 23 more]; CDH2 [PMID 15692570, 16687212, 20735983]; CTNNA1, CTNNB1, CTNND1, JUP [PMID 3611200, 11112695, 15692570, 15958533, 16687212, 16777847 and 4 more].
ARF6 changes the state of NME1 [PMID 12447393]; RAC1 [PMID 7753201, 7980444, 8276860, 8297393, 8352776, 8643598 and 69 more].
Each of BDNF, NTRK2 changes the state of CDH2, CTNNA1, CTNND1 [PMID 18664491].
CASP3 changes the state of CDH1 [PMID 2007622, 8058792, 8608588, 11076937, 11112695, 11928810 and 18 more].
CBLL1 changes the state of CDH1, CTNNB1 [PMID 11836526, 15601859, 18624796].
CDC42 changes the state of CDH1, CTNNB1 [PMID 9694656, 10402472, 10473551, 15263019, 19079338, 19737400]; CTNNA1 [PMID 9694656, 10473551, 19079338, 19737400]; CTNND1 [PMID 9694656, 10473551]; IQGAP1 [PMID 9694656, 10473551, 18216334, 19079338, 19737400].
DNM2 changes the state of CDH1, CTNNA1, CTNNB1 [PMID 11532961, 12447393, 15601859, 18331728].
EGF changes the state of CDH1, CTNNB1 [PMID 1502195, 7962096, 8081883, 14517306, 16844947, 18316596]; CTNNA1, CTNND1 [PMID 7962096, 8081883, 14517306, 18316596]; RAC1 [PMID 1374684, 1381348, 2466336, 2833705, 7543144, 7624799 and 187 more]; SRC [PMID 7513258, 10397732, 10675331, 11136732, 11257116, 11532961 and 15 more].
EGFR changes the state of CDH1 [PMID 7962096, 8081883, 14517306, 18316596, 31773452]; CTNNA1, CTNND1 [PMID 7962096, 8081883, 14517306, 18316596]; RAC1 [PMID 1374684, 1381348, 2466336, 2833705, 7543144, 7624799 and 194 more]; SRC [PMID 7513258, 10397732, 10675331, 11136732, 11257116, 11532961 and 16 more].
FER changes the state of CDH1, CTNNA1, CTNND1 [PMID 12640114, 14517306, 19166962].
Each of GDNF, GFRA1, RET changes the state of CDH1, CTNNA1, CTNND1 [PMID 7962096, 8081883, 14517306, 18316596].
Each of GNA12, GNA13 changes the state of CDH1, CTNNA1, CTNNB1, CTNND1 [PMID 11136230].
Each of HGS, RAB7A changes the state of CDH1, CTNNB1 [PMID 15601859, 16143105, 18057010].
HRAS changes the state of RIN2 [PMID 16423831].
MEP1B changes the state of CDH1, CTNNA1, CTNNB1, CTNND1, JUP [PMID 18478055].
MET changes the state of CDH2 [PMID 18664491]; CTNNA1, CTNND1 [PMID 15371335, 18664491]; HRAS [PMID 1371879, 1377053, 1379346, 1569084, 1721591, 1898771 and 130 more].
Each of MMP3, MMP7 changes the state of CDH1 [PMID 2007622, 3611200, 8058792, 8608588, 11076937, 11112695 and 23 more]; CTNNA1, CTNNB1, CTNND1, JUP [PMID 3611200, 11112695, 15958533, 16777847, 18478055, 19603142 and 1 more].
NME1 changes the state of DNM2 [PMID 12447393].
RAB5A changes the state of CDH1, CTNNA1, CTNNB1 [PMID 11532961, 12447393, 12802068, 15601859, 16423831, 18331728]; MET [PMID 16423831].
RAC1 changes the state of CDH1, CTNNB1 [PMID 9694656, 10402472, 10473551, 15263019, 17502486, 19079338 and 1 more]; CTNNA1 [PMID 9694656, 10473551, 17502486, 19079338, 19737400]; CTNND1 [PMID 9694656, 10473551, 17502486]; IQGAP1 [PMID 9694656, 10473551, 19079338, 19737400].
RIN2 changes the state of RAB5A [PMID 1516130, 1900457, 2115402, 9323142, 10818110, 11099046 and 14 more].
SNX1 changes the state of CDH1, CTNNB1, CTNND1 [PMID 17502486].
SRC changes the state of ARF6 [PMID 1652056, 7982920, 8052307, 9029085, 9307042, 9417041 and 39 more]; CDH1 [PMID 8081883, 9628900, 10593980, 11279024, 11836526, 12571228 and 14 more]; CTNNA1 [PMID 8081883, 9628900, 10593980, 11279024, 11836526, 12571228 and 5 more]; CTNNB1 [PMID 9628900, 10593980, 11279024, 11836526, 12571228, 12740122 and 27 more]; CTNND1 [PMID 8081883, 9628900, 10593980, 11279024, 11836526, 12571228 and 5 more]; HGS, RAB5A [PMID 15601859]; HRAS [PMID 1379346, 1549362, 1604323, 1652056, 1708307, 2116237 and 169 more]; JUP [PMID 8081883, 9628900, 14517306, 15872086]; TIAM1 [PMID 17440041, 19285946].
TIAM1 changes the state of RAC1 [PMID 7479768, 7627555, 7721814, 7753201, 7980444, 8276860 and 220 more].
ABL1 controls phosphorylation of CTNNB1 [PMID 12360290, 12740122, 14517306, 16952352, 17087658, 17318191 and 20 more].
Each of BDNF, NTRK2 controls phosphorylation of CTNNB1 [PMID 18664491].
Each of CABLES1, ROBO1, SLIT1 controls phosphorylation of CTNNB1 [PMID 12360290, 17618275].
EGF controls phosphorylation of CTNNB1 [PMID 7962096, 8081883, 14517306, 18316596]; SRC [PMID 7513258, 10397732, 10675331, 11136732, 11257116, 11532961 and 15 more].
EGFR controls phosphorylation of CTNNB1 [PMID 7962096, 8081883, 12740122, 14517306, 15371335, 16952352 and 25 more]; SRC [PMID 7513258, 10397732, 10675331, 11136732, 11257116, 11532961 and 15 more].
FER controls phosphorylation of CTNNB1 [PMID 12640114, 14517306, 19166962].
Each of GDNF, GFRA1, RET controls phosphorylation of CTNNB1 [PMID 7962096, 8081883, 14517306, 18316596].
MET controls phosphorylation of CDH1 [PMID 15371335]; CTNNB1 [PMID 15371335, 18664491]; SRC [PMID 7513258, 10397732, 10675331, 11136732, 11257116, 11532961 and 13 more].
PTPN6 controls phosphorylation of CTNNB1 [PMID 12571228, 20840866].
SRC controls phosphorylation of CDH1 [PMID 11836526, 15601859, 18180459, 18624796, 20736484, 21983960 and 5 more]; CTNNB1 [PMID 10593980, 11279024, 11836526, 12571228, 12740122, 14517306 and 23 more]; JUP [PMID 8081883, 14517306]; TIAM1 [PMID 19285946].
Each of ABL1, CABLES1, ROBO1, SLIT1 controls transport of CDH2, CTNNA1, CTNNB1, CTNND1 [PMID 12360290, 17618275].
ADAM10 controls transport of CDH1 [PMID 2007622, 3611200, 8058792, 8608588, 11076937, 11112695 and 23 more]; CDH2 [PMID 15692570, 16687212, 20735983]; CTNNA1, CTNNB1, CTNND1, JUP [PMID 3611200, 11112695, 15692570, 15958533, 16687212, 16777847 and 4 more].
ARF6 controls transport of NME1 [PMID 12447393].
Each of BDNF, NTRK2 controls transport of CTNNA1, CTNNB1 [PMID 18664491].
CDC42 controls transport of CDH1, CTNNA1, CTNNB1, CTNND1 [PMID 9694656, 10473551]; IQGAP1 [PMID 9694656, 10473551, 19079338, 19737400].
DNM2 controls transport of CDH1, CTNNA1, CTNNB1 [PMID 11532961, 12447393, 15601859, 18331728].
Each of EGF, EGFR, GDNF, GFRA1, RET controls transport of CTNNA1, CTNNB1 [PMID 7962096, 8081883, 14517306, 18316596].
FER controls transport of CTNNA1, CTNNB1 [PMID 12640114, 14517306, 19166962].
Each of GNA12, GNA13 controls transport of CTNNA1, CTNNB1 [PMID 11136230].
Each of HGS, RAB7A controls transport of CDH1, CTNNB1 [PMID 15601859, 16143105, 18057010].
MEP1B controls transport of CDH1, CTNNA1, CTNNB1, CTNND1, JUP [PMID 18478055].
MET controls transport of CDH1, CTNND1 [PMID 15371335]; CTNNA1, CTNNB1 [PMID 15371335, 18664491].
Each of MMP3, MMP7 controls transport of CDH1 [PMID 2007622, 3611200, 8058792, 8608588, 11076937, 11112695 and 23 more]; CTNNA1, CTNNB1, CTNND1, JUP [PMID 3611200, 11112695, 15958533, 16777847, 18478055, 19603142 and 1 more].
RAB5A controls transport of CDH1, CTNNA1, CTNNB1 [PMID 11532961, 12447393, 12802068, 15601859, 16423831, 18331728]; MET [PMID 16423831].
RAC1 controls transport of CDH1, CTNNA1, CTNNB1, CTNND1 [PMID 9694656, 10473551, 17502486]; IQGAP1 [PMID 9694656, 10473551, 19079338, 19737400].
SNX1 controls transport of CDH1, CTNNB1, CTNND1 [PMID 17502486].
SRC controls transport of CDH1, CTNND1 [PMID 8081883, 9628900, 10593980, 11279024, 11836526, 12571228 and 3 more]; CTNNA1 [PMID 8081883, 9628900, 10593980, 11279024, 11836526, 12571228 and 4 more]; CTNNB1 [PMID 9628900, 10593980, 11279024, 11836526, 12571228, 15872086 and 1 more]; JUP [PMID 8081883, 9628900, 14517306, 15872086].
Each of CDH1, CTNND1, ZBTB33 controls expression of MMP7 [PMID 12087177, 18356166].
Ca ++ is consumed under control of MEP1B [PMID 18478055].
Each of CDC42, IQGAP1, RAC1 controls transport of the chemical Ca ++ [PMID 9694656, 10473551].
MET controls transport of the chemical Ca ++ [PMID 15371335].
SRC controls transport of the chemical Ca ++ [PMID 10593980, 11279024, 11836526, 12571228, 20840866].
Found in complexes with one another: CDH1, CTNNA1, CTNNB1, CTNND1 [PMID 11113628, 14718571, 14993280, 16038619, 16184169, 25466890 and 1 more].
Found in complexes with one another: CDH2, CTNNA1, CTNND1, JUP.
Found in complexes with one another: CDH1, CTNNB1, CTNND1, IQGAP1.
Found in complexes with one another: CDH1, CTNND1, ZBTB33.
Found in complexes with one another: CDH1, JUP [PMID 11113628].
Found in complexes with one another: CDH2, CTNNB1 [PMID 15908431].
Found in complexes with one another: CDH2, CREBBP.
Found in complexes with one another: CDC42, IQGAP1 [PMID 15572129].
Found in complexes with one another: IQGAP1, RAC1 [PMID 15572129].
Found in complexes with one another: DSP, JUP.
Found in complexes with one another: ABL1, CABLES1, ROBO1, SLIT1.
Found in complexes with one another: GDNF, GFRA1, RET.
Found in complexes with one another: BDNF, NTRK2.
Found in complexes with one another: EGF, EGFR.
Found in complexes with one another: IGF1R, IGF2.

Genes (47): ABL1, ADAM10, ARF6, BDNF, CABLES1, CASP3, CBLL1, CDC42, CDH1, CDH2, CREBBP, CTNNA1, CTNNB1, CTNND1, DNM2, DSP, EGF, EGFR, FER, GDNF, GFRA1, GNA12, GNA13, HGS, HRAS, IGF1R, IGF2, IQGAP1, JUP, MEP1B, MET, MMP3, MMP7, NME1, NTRK2, PTPN6, RAB5A, RAB7A, RAC1, RET, RIN2, ROBO1, SLIT1, SNX1, SRC, TIAM1, ZBTB33
Small molecules (4): 17beta-hydroxy-5alpha-androstan-3-one; Ca ++; GTP; testosterone

Pathway: Posttranslational regulation of adherens junction stability and dissassembly